Type: small molecule
Organism: Homo sapiens

Targets:
[this small molecule] up-regulates the activity of UDP-alpha-D-glucose(2-) (chemical) as its precursor. PMID 15175331

Regulator: UDP-alpha-D-galactose(2-)
Identifier: CHEBI:66914